Ditiocarb
organism not stated, Comparative Toxicogenomics Database, MeSH D004050

Ditiocarb results in decreased activity of protein:
- CYP2A6 (PMID 10828259)
- CYP2E1 (PMID 12086689)
- SOD1 (PMID 10692109)

Ditiocarb results in decreased activity of:
- CYP2E1 (PMID 10910959)

Ditiocarb affects the folding of protein:
- SNCA (PMID 11445065)

Interactions in context:
- Ditiocarb inhibits the reaction [[APP protein modified form binds to Copper] which results in increased chemical synthesis of Hydrogen Peroxide] (PMID 12192006)
- Ditiocarb inhibits the reaction [SOD1 protein affects the susceptibility to Tetradecanoylphorbol Acetate] (PMID 6333936)
